EC 5.1.3.3: Aldose 1-epimerase (BRENDA) (part 2 of 2)
Reaction: alpha-D-glucose = beta-D-glucose

Protein in Homo sapiens: studied in [Mulhern 1973, Bailey 1975, Thoden 2004]; GALM (Q96C23) [Timson 2003]
Reaction and mechanism in Homo sapiens: alpha-D-glucose = beta-D-glucose (E307 and H176 may act as catalytic acid and catalytic base, respectively) [Thoden 2004]
Natural substrates and products in Homo sapiens: key enzyme of carbohydrate metabolism catalysing the interconversion of the alpha-anomer and beta-anomer of hexose sugars such as glucose and galactose [Timson 2003]
Substrates and products in Homo sapiens: alpha-D-glucose -> beta-D-glucose [Mulhern 1973, Bailey 1975]; alpha-D-galactose <=> beta-D-galactose [Timson 2003]; alpha-D-glucose <=> beta-D-glucose [Timson 2003]
KM in Homo sapiens: 12 mM for alpha-D-glucose (kidney) [Mulhern 1973]; 19 mM for alpha-D-glucose (alpha-D-glucose, liver) [Mulhern 1973]; 19 mM for alpha-D-glucose [Bailey 1975]; 37 mM for alpha-D-galactose (pH 8.0, 20°C) [Timson 2003]; 54 mM for alpha-D-glucose (pH 8.0, 20°C) [Timson 2003]
kcat in Homo sapiens: 4900 s-1 for alpha-D-glucose (pH 8.0, 20°C) [Timson 2003]; 12000 s-1 for alpha-D-galactose (pH 8.0, 20°C) [Timson 2003]
Source tissue in Homo sapiens: kidney [Mulhern 1973, Bailey 1975]; liver [Mulhern 1973]
Variants in Homo sapiens: E307A (mutant enzyme without aldose 1-epimerase activity) [Timson 2003]; H107A (mutant enzyme with 5fold reduced activity with alpha-D-galactose and 7.8fold reduced activity with alpha-D-glucose, compared to wild-type enzyme) [Timson 2003]; H176A (mutant enzyme without aldose 1-epimerase activity) [Timson 2003]
Molecular weight in Homo sapiens: 37500 Da (liver and kidney, sucrose density gradient centrifugation) [Mulhern 1973]; enzyme undergoes a molecular transition to a more compact form [Bailey 1975]; 32000 Da (gel filtration) [Timson 2003]
Crystal structure in Homo sapiens: both apoform and in complex with beta-D-galactose, comparison with enzyme from Lactococcus lactis and Caenorhabditis elegans [Thoden 2004]
Cloning in Homo sapiens: expression in Escherichia coli [Timson 2003]

Protein in Saccharomyces cerevisiae: UDPgalactose 4-epimerase is a bifunctional enzyme with aldose 1-epimerase activity. The active sites for the two enzymatic activities are located in different regions of the epimerase homoenzyme [Majumdar 2004]; bifunctional galactose mutarotase/UDP-galactose 4-epimerase [Thoden 2005]; studied in [Scott 2007, Fekete 2008]
Natural substrates and products in Saccharomyces cerevisiae: alpha-D-galactose -> beta-D-galactose (the two enzyme activities, galactose mutarotase and UDP-galactose 4-epimerase, are required for the Leloir pathway of D-galactose catabolism, they are contained within a single proteinGal10p) [Scott 2007]
Substrates and products in Saccharomyces cerevisiae: alpha-D-galactose -> beta-D-galactose (the simultaneous epimerase and the mutarotase activities of the bifunctional enzyme do not affect each other, the mutarotase active site has a strong preference for galactose over glucose, overview) [Scott 2007]; alpha-D-glucose -> beta-D-glucose (the simultaneous epimerase and the mutarotase activities of the bifunctional enzyme do not affect each other, the mutarotase active site has a strong preference for galactose over glucose, overview) [Scott 2007]
KM in Saccharomyces cerevisiae: steady-state kinetics of the epimerase reaction, recombinant enzyme [Scott 2007]
Specific activity in Saccharomyces cerevisiae: galactose is the preferred substrate, overview, coupled assay using glucose/galactose dehydrogenase from Thermoplasma acidophilum specific for the beta-forms of D-glucose and D-galactose, and requiring NADP+ as a cofactor [Scott 2007]
Variants in Saccharomyces cerevisiae: expression of the C-terminal galactose mutarotase part of Gal10 in Hypocrea jecorina results in increased growth on lactose in a gene copynumber-dependent manner [Fekete 2008]
Subunits in Saccharomyces cerevisiae: dimer (crystallization data) [Thoden 2005]; dimer (the state is unaffected by the presence of substrate) [Scott 2007]
pH optimum in Saccharomyces cerevisiae: 8.8 (assay at) [Scott 2007]
Temperature optimum in Saccharomyces cerevisiae: 30 °C (assay at) [Scott 2007]
Crystal structure in Saccharomyces cerevisiae: in complex with NAD+, UDP-glucose, and beta-D-galactose [Thoden 2005]
Cloning in Saccharomyces cerevisiae: expression in Escherichia coli [Scott 2007]; expression of the C-terminal galactose mutarotase part of Gal10 in Hypocrea jecorina [Fekete 2008]
Purification in Saccharomyces cerevisiae: UDPgalactose 4-epimerase is a bifunctional enzyme with aldose 1-epimerase activity. The active sites for the two enzymatic activities are located in different regions of the epimerase homoenzyme [Majumdar 2004]
Names used in Saccharomyces cerevisiae: Gal10p [Thoden 2005, Scott 2007]; aldose 1-epimerase [Scott 2007]; galactose mutarotase [Scott 2007]; galactose mutarotase/UDP-galactose 4-epimerase protein [Scott 2007]

Protein in Salmonella enterica subsp. enterica serovar Typhimurium: gene yeaD [Chittori 2007]
Substrates and products in Salmonella enterica subsp. enterica serovar Typhimurium: identification of residues involved in catalysis and substrate binding, role of Arg74 and Arg99, found only in YeaD-like proteins, in ligand anchoring, the specificity of YeaD is different from those of galactose mutarotase, overview [Chittori 2007]
Subunits in Salmonella enterica subsp. enterica serovar Typhimurium: monomer [Chittori 2007]; monomer (1 x 34000, recombinant His-tagged enzyme, SDS-PAGE, the enzyme is a monomer in solution, but two monomers A and B related by a noncrystallographic twofold axis are found in the asymmetric unit of the orthorhombic form, while two pairs of such monomers (AB and CD) are observed in the monoclinic crystal form, overview) [Chittori 2007]; YeaD adopts the beta-sandwich fold, sugar ligand binding structure, overview [Chittori 2007]
Molecular weight in Salmonella enterica subsp. enterica serovar Typhimurium: 34000 Da (SDS-PAGE) [Chittori 2007]; 34000 Da (recombinant His-tagged enzyme, gel filtration) [Chittori 2007]
Crystal structure in Salmonella enterica subsp. enterica serovar Typhimurium: hanging-drop vapour-diffusion method [Chittori 2007]; purified recombinant His-tagged enzyme, hanging-drop vapour-diffusion method, 0.003 ml of 10 mg/ml protein in 15-25% PEG 8000, 0.1 M Na citrate, pH 5.5, and 0.2-0.5 mM NaCl for monoclinic crystals, or in 1.5-2 M ammonium sulfate, 25 mM Mg formate, 0.1 M Na cacodylate, pH 5.5, for orthorhombic crystals, cocrystallization of YeaD with ligands glucose, galactose, mannose, fructose, fucose, xylose, lyxose, lactose, maltose, sucrose and glucose 6-phosphate, incubation at 4°C for 12 h in a 1:10 molar ratio, X-ray diffraction structure determination and analysis the orthorhombic form at 1.9 A resolution and in the monoclinic form at 2.5 A resolution [Chittori 2007]
Cloning in Salmonella enterica subsp. enterica serovar Typhimurium: gene yeaD, expression of the His-tagged enzyme in Escherichia coli strain BL21(DE3) [Chittori 2007]; overexpression in Escherichia coli [Chittori 2007]
Purification in Salmonella enterica subsp. enterica serovar Typhimurium: NiNTA affinity chromatography [Chittori 2007]; recombinant His-tagged enzyme from Escherichia coli strain BL21(DE3) by nickel affinity chromatography [Chittori 2007]
Names used in Salmonella enterica subsp. enterica serovar Typhimurium: aldose 1-epimerase [Chittori 2007]; Mutarotase [Chittori 2007]; mutarotase YeaD [Chittori 2007]; stYeaD [Chittori 2007]; YeaD [Chittori 2007]

Protein in Nicotiana benthamiana: studied in [Sheshukova 2017]
Function in Nicotiana benthamiana: evolution (enzyme NbAELP belongs to the aldose 1-epimerases, classified in the family of mutarotases) [Sheshukova 2017]; malfunction (knockdown of enzyme NbAELP results in high activity of pectin methylesterase (PME) in the cell wall and a decrease in the leaf glucose level, creating unfavorable conditions for Agrobacterium tumefaciens reproduction in injected leaves. NbAELP gene knockdown followed by NbPME overexpression leads to dwarfism and leaf structure modifications) [Sheshukova 2017]; metabolism (the mechanical damage that often precedes the penetration of a leaf by a pathogen promotes the activation of pectin methylesterase (PME). The activation of PME leads to the emission of methanol, resulting in a priming effect on intact leaves, which is accompanied by an increased sensitivity to Tobacco mosaic virus (TMV) and resistance to bacteria, e.g. by induction of enzyme NbAELP) [Sheshukova 2017]; physiological function (methanol-inducible NbAELP is capable of binding the Tobacco mosaic virus (TMV) movement protein (MPTMV) in vitro and is likely to affect the cellular nucleocytoplasmic transport, which may explain the sensitivity of NbAELP knockdown plants to TMV. Although NbAELP is primarily detected in the cell wall, the influence of this protein on cellular PME mRNA levels might be associated with reduced transcriptional activity of the pectin methylesterase (PME) gene in the nucleus. Plant wounding and/or pathogen attack lead to PME activation and increased methanol emission, followed by increased NbAELP expression, which results in reversion of PME mRNA level and methanol emission to levels found in the intact plant. NbAELP downregulates mRNA accumulation directed by PME transcription promoter and downregulates the synthesis of PME mRNA by the feedback principle) [Sheshukova 2017]
Expression in Nicotiana benthamiana: up-regulated (stress and pathogen attack increase the accumulation of the mRNA of methanol-inducible gene encoding Nicotiana benthamiana aldose 1-epimerase-like protein (NbAELP) in the leaves of intact plants) [Sheshukova 2017]
Localisation in Nicotiana benthamiana: cell wall (primarily) [Sheshukova 2017]
Source tissue in Nicotiana benthamiana: leaf (very low enzyme level) [Sheshukova 2017]; mRNA levels of the methanol-inducible gene encoding Nicotiana benthamiana aldose 1-epimerase-like protein (NbAELP) in the leaves of intact plants are very low compared with roots. Stress and pathogen attack increase the accumulation of the NbAELP mRNA in the leaves [Sheshukova 2017]; root [Sheshukova 2017]
pH optimum in Nicotiana benthamiana: 7 (assay at) [Sheshukova 2017]
Temperature optimum in Nicotiana benthamiana: 28-30 °C (assay at) [Sheshukova 2017]
Cloning in Nicotiana benthamiana: recombinant expression of a proNbAELP:GUS construct in Nicotinana benthamiana leaves via Agrobacterium tumefaciens strain GV3101 mediated transformation using the conventional leaf disc method, the NbAELP transcription promoter is sensitive to methanol, quantitive real-time PCR enzyme expression analysis [Sheshukova 2017]
Names used in Nicotiana benthamiana: aldose 1-epimerase-like protein [Sheshukova 2017]; NbAELP [Sheshukova 2017]

Protein in Penicillium chrysogenum: studied in [Bentley 1960a, Bentley 1960b]
Reaction and mechanism in Penicillium chrysogenum: alpha-D-glucose = beta-D-glucose (reaction mechanism does not involve dehydration, any dehydrogenation reaction on carbon-bound hydrogen, or the hydrated derivative of glucose aldehyde, nor is a single displacement mechanism involved. The enzyme-catalyzed mutarotation is essentially similar to the spontaneous or acid catalyzed process. Mutarotase is an enzyme with a proton-transferring function #2#) [Bentley 1960b]
Substrates and products in Penicillium chrysogenum: alpha-D-galactose -> beta-D-galactose [Bentley 1960a, Bentley 1960b]; alpha-D-glucose -> beta-D-glucose [Bentley 1960a, Bentley 1960b]; alpha-D-Glycero-D-galactoheptopyranose -> beta-D-Glycero-D-galactoheptopyranose [Bentley 1960a, Bentley 1960b]; alpha-D-xylose -> beta-D-xylose [Bentley 1960a]; alpha-L-arabinose -> beta-L-arabinose [Bentley 1960a, Bentley 1960b]; beta-D-Cellobiose -> ? (cellobiose) [Bentley 1960a, Bentley 1960b]; alpha-D-xylose -> beta-D-xylose (weak activity) [Bentley 1960b]; beta-Lactose -> alpha-Lactose (no specification of anomeric form) [Bentley 1960b]; beta-Maltose -> alpha-Maltose (maltose (s.o.)) [Bentley 1960b]
Inhibitors (-) in Penicillium chrysogenum: Hg2+ (0.5 mM, complete inactivation) [Bentley 1960a]
Source tissue in Penicillium chrysogenum: culture medium [Bentley 1960a]
Molecular weight in Penicillium chrysogenum: 70000 Da (calculation from sedimentation data) [Bentley 1960a]

Protein in Trichoderma reesei: anamorph Trichoderma reesei [Fekete 2008]
Localisation in Trichoderma reesei: extracellular (isoform aep3, predicted gene location, no galactomutarotase activity present in mycelia, cell walls, or the extracellular medium during growth on lactose) [Fekete 2008]; intracellular (isoform aep1, predicted gene location, there is no galactomutarotase activity present in Hypocrea jecorina when growing on lactose) [Fekete 2008]; intracellular (isoform aep2, predicted gene location, there is no galactomutarotase activity present in Hypocrea jecorina when growing on lactose) [Fekete 2008]
Subunits in Trichoderma reesei: x * 33588, isoform aep1, calculated [Fekete 2008]; x * 37075, isoform aep2, calculated [Fekete 2008]; x * 42380, isoform aep3, calculated [Fekete 2008]
Molecular weight in Trichoderma reesei: 33588 Da (x * 33588, isoform aep1, calculated) [Fekete 2008]; 37075 Da (x * 37075, isoform aep2, calculated) [Fekete 2008]; 42380 Da (x * 42380, isoform aep3, calculated) [Fekete 2008]
pI in Trichoderma reesei: 5 (isoform aep1, calculated) [Fekete 2008]; 5.3 (isoform aep2, calculated) [Fekete 2008]; 6.4 (isoform aep3, calculated) [Fekete 2008]
Names used in Trichoderma reesei: galactomutarotase [Fekete 2008]

Protein in Yersinia pestis: gene galM [Csiszovszki 2011]
Natural substrates and products in Yersinia pestis: alpha-D-galactose <=> beta-D-galactose [Csiszovszki 2011]
Function in Yersinia pestis: evolution (the galM pseudogene has not been deleted during the evolution of Yersinia pestis to become a vector-transmitted systemic pathogen because its reactivation may be beneficial in certain environments. The galactose mutarotase (galM) gene of Yersinia pestis can be converted to a pseudogene by a single-base-pair deletion, overview) [Csiszovszki 2011]; metabolism (GalM function and regulation in the galactose network, overview) [Csiszovszki 2011]; physiological function (the two anomers of D-galactose are used for different purposes, alpha-D-galactose as a carbon source and beta-D-galactose for induction of UDP-galactose synthesis for biosynthetic glycosylation) [Csiszovszki 2011]
Variants in Yersinia pestis: galactose mutarotase (galM) gene is inactivated by a single-base-pair deletion, activity of the galM gene can be restored by different single-base-pair insertions [Csiszovszki 2011]
Cloning in Yersinia pestis: gene galM, DNA and amino acid sequence determination and analysis, sequence comparisons, transcription of the galETK operon is initiated from a single promoter, recombinant expression of His6-tagged enzyme in Escherichia coli strain MG1655 [Csiszovszki 2011]
Purification in Yersinia pestis: recombinant His6-tagged enzyme from Escherichia coli strain MG1655 [Csiszovszki 2011]
Names used in Yersinia pestis: galactose mutarotase [Csiszovszki 2011]; GalM [Csiszovszki 2011]

Protein in Ovis aries: lamb; embryo [Mulhern 1973]; studied in [Bailey 1975]
Substrates and products in Ovis aries: alpha-D-glucose -> beta-D-glucose [Mulhern 1973, Bailey 1975]
KM in Ovis aries: 19 mM for alpha-D-glucose (alpha-D-glucose, kidney, embryo and adult) [Mulhern 1973]
Source tissue in Ovis aries: kidney [Mulhern 1973, Bailey 1975]
Subunits in Ovis aries: monomer (1 * 36000, SDS-PAGE) [Mulhern 1973]
Molecular weight in Ovis aries: 36000 Da (1 * 36000, SDS-PAGE) [Mulhern 1973]; 38100 Da (gel filtration) [Mulhern 1973]; enzyme undergoes a molecular transition to a more compact form [Bailey 1975]

Protein in Entamoeba histolytica: studied in [Villalobo 2005]
Substrates and products in Entamoeba histolytica: alpha-D-galactose -> beta-D-galactose (6% of the activity with alpha-D-glucose) [Villalobo 2005]; alpha-D-glucose -> beta-D-glucose [Villalobo 2005]; alpha-D-xylose -> beta-D-xylose (23% of the activity with alpha-D-glucose) [Villalobo 2005]
Localisation in Entamoeba histolytica: cytoplasm [Villalobo 2005]
Source tissue in Entamoeba histolytica: trophozoite [Villalobo 2005]
Subunits in Entamoeba histolytica: x * 38000, SDS-PAGE [Villalobo 2005]
Molecular weight in Entamoeba histolytica: 38000 Da (x * 38000, SDS-PAGE) [Villalobo 2005]
Cloning in Entamoeba histolytica: overexpression in a mutarotase defective Escherichia coli strain restores the ability of these bacteria to grow in minimal medium with phenyl-beta-galactoparanoside as the sole carbon source [Villalobo 2005]

Protein in Oryctolagus cuniculus: studied in [Mulhern 1973, Bailey 1975]
Substrates and products in Oryctolagus cuniculus: alpha-D-glucose -> beta-D-glucose [Mulhern 1973, Bailey 1975]
KM in Oryctolagus cuniculus: 12 mM for alpha-D-glucose (alpha-D-glucose, kidney) [Mulhern 1973]
Subunits in Oryctolagus cuniculus: monomer (1 * 36000, SDS-PAGE) [Mulhern 1973]
Molecular weight in Oryctolagus cuniculus: 36000 Da (1 * 36000, SDS-PAGE) [Mulhern 1973]; 36600-37500 Da (sucrose density gradient centrifugation, gel filtration) [Mulhern 1973]; enzyme undergoes a molecular transition to a more compact form [Bailey 1975]

Protein in Acinetobacter calcoaceticus: studied in [Gatz 1986, Rygus 1991]
Substrates and products in Acinetobacter calcoaceticus: alpha-D-glucose -> beta-D-glucose [Gatz 1986, Rygus 1991]
Specific activity in Acinetobacter calcoaceticus: 200 µmol/min/mg (gene expressed in Escherichia coli) [Gatz 1986]; 230 µmol/min/mg [Gatz 1986]
Cloning in Acinetobacter calcoaceticus: construction of a shuttle plasmid for Bacillus megaterium and Escherichia coli that contains the promoter and repressor gene of the Bacillus megaterium borne operon for xylose utilization. A polylinker downstream the promoter allows versatile cloning of genes under its transcriptional control [Gatz 1986, Rygus 1991]; expression in Escherichia coli [Gatz 1986]

Protein in Catfish: studied in [Mulhern 1973, Bailey 1975]
Substrates and products in Catfish: alpha-D-glucose -> beta-D-glucose [Mulhern 1973, Bailey 1975]
KM in Catfish: 12 mM for alpha-D-glucose (alpha-D-glucose, kidney) [Mulhern 1973]
Source tissue in Catfish: kidney [Mulhern 1973, Bailey 1975]
Molecular weight in Catfish: enzyme undergoes a molecular transition to a more compact form [Bailey 1975]

Protein in Gallus gallus: studied in [Mulhern 1973, Bailey 1975]
Substrates and products in Gallus gallus: alpha-D-glucose -> beta-D-glucose [Mulhern 1973, Bailey 1975]
KM in Gallus gallus: 12 mM for alpha-D-glucose (alpha-D-glucose, kidney) [Mulhern 1973]
Molecular weight in Gallus gallus: 35900 Da (gel filtration) [Mulhern 1973]; enzyme undergoes a molecular transition to a more compact form [Bailey 1975]

Protein in Rhizopus stolonifer: studied in [Vilfan 2004]
Natural substrates and products in Rhizopus stolonifer: glucose is most probably not the best physiological substrate of the enzyme [Vilfan 2004]
Substrates and products in Rhizopus stolonifer: alpha-D-glucose -> beta-D-glucose [Vilfan 2004]
KM in Rhizopus stolonifer: 180 mM for alpha-D-glucose [Vilfan 2004]
Cloning in Rhizopus stolonifer: baculovirus expression system [Vilfan 2004]

Protein in Salmonella enterica: studied in [Chittori 2007]
Cloning in Salmonella enterica: cloned into pRSET-C vector (Invitrogen), expression in Escherichia coli [Chittori 2007]
Purification in Salmonella enterica: NiNTA affinity column chromatography [Chittori 2007]
Names used in Salmonella enterica: aldose 1-epimerase [Chittori 2007]; mutarotase YeaD [Chittori 2007]

Protein in Canis lupus familiaris: studied in [Mulhern 1973]
Substrates and products in Canis lupus familiaris: alpha-D-glucose -> beta-D-glucose [Mulhern 1973]
KM in Canis lupus familiaris: 19 mM for alpha-D-glucose (alpha-D-glucose, kidney) [Mulhern 1973]
Source tissue in Canis lupus familiaris: kidney [Mulhern 1973]

Protein in Cavia porcellus: studied in [Mulhern 1973]
Substrates and products in Cavia porcellus: alpha-D-glucose -> beta-D-glucose [Mulhern 1973]
Source tissue in Cavia porcellus: kidney [Mulhern 1973]
Molecular weight in Cavia porcellus: 38100 Da (gel filtration) [Mulhern 1973]

Protein in Lithobates catesbeianus: studied in [Mulhern 1973, Bailey 1975]
Substrates and products in Lithobates catesbeianus: alpha-D-glucose -> beta-D-glucose [Mulhern 1973, Bailey 1975]
Source tissue in Lithobates catesbeianus: kidney [Mulhern 1973, Bailey 1975]
Molecular weight in Lithobates catesbeianus: enzyme undergoes a molecular transition to a more compact form [Bailey 1975]

Protein in Perca flavescens: studied in [Mulhern 1973]
Substrates and products in Perca flavescens: alpha-D-glucose -> beta-D-glucose [Mulhern 1973]
KM in Perca flavescens: 12 mM for alpha-D-glucose (alpha-D-glucose, kidney) [Mulhern 1973]
Molecular weight in Perca flavescens: 34200-37400 Da (sucrose density gradient centrifugation, gel filtration) [Mulhern 1973]

Protein in Streptococcus thermophilus: studied in [Poolman 1990]
Substrates and products in Streptococcus thermophilus: alpha-D-glucose -> beta-D-glucose [Poolman 1990]
Cloning in Streptococcus thermophilus: expression in Escherichia coli [Poolman 1990]

Protein in Batrachoididae gen. sp.: studied in [Mulhern 1973]
Substrates and products in Batrachoididae gen. sp.: alpha-D-glucose -> beta-D-glucose [Mulhern 1973]
KM in Batrachoididae gen. sp.: 12 mM for alpha-D-glucose (alpha-D-glucose, kidney) [Mulhern 1973]

Protein in Meriones unguiculatus / Mus musculus: studied in [Mulhern 1973]
Substrates and products in Meriones unguiculatus / Mus musculus: alpha-D-glucose -> beta-D-glucose [Mulhern 1973]
KM in Meriones unguiculatus / Mus musculus: 19 mM for alpha-D-glucose (alpha-D-glucose, kidney) [Mulhern 1973]

Protein in Mushroom: studied in [Mulhern 1973, Bailey 1975]
Substrates and products in Mushroom: alpha-D-glucose -> beta-D-glucose [Mulhern 1973, Bailey 1975]
Molecular weight in Mushroom: enzyme undergoes a molecular transition to a more compact form [Bailey 1975]

Protein in Bacillus licheniformis: studied in [Wiedemann 2008]
Application in Bacillus licheniformis: synthesis (improvement of a bacterial L-arabinose utilization pathway consisting of L-arabinose isomerase from Bacillus licheniformis and L-ribulokinase and L-ribulose-5-phosphate 4-epimerase from Escherichia coli after expression of the corresponding genes in Saccharomyces cerevisiae. After adaptation of codon usage, yeast transformants show strongly improved L-arabinose conversion rates. The ethanol production rate from L-arabinose can be increased more than 2.5fold from 0.014 g ethanol per h and g dry weight to 0.036 g ethanol per h and g dry weight and the ethanol yield can be increased from 0.24 g ethanol per g consumed L-arabinose to 0.39 g ethanol per g consumed L-arabinose) [Wiedemann 2008]

Protein in Yersinia pestis KIM D27: gene galM [Csiszovszki 2011]
Natural substrates and products in Yersinia pestis KIM D27: alpha-D-galactose <=> beta-D-galactose [Csiszovszki 2011]

References:
[Poolman 1990] Poolman, B.; Royer, T.J.; Mainzer, S.E.; Schmidt, B.F. Carbohydrate utilization in Streptococcus thermophilus: characterization of the genes for aldose 1-epimerase (mutarotase) and UDPglucose 4-epimerase (1990), J. Bacteriol., 172, 4037-4047.
[Gatz 1986] Gatz, C.; Altschmied, J.; Hillen, W. Cloning and expression of the Acinetobacter calcoaceticus mutarotase gene in Escherichia coli (1986), J. Bacteriol., 168, 31-39.
[Bentley 1960a] Bentley, R.; Bhate, D.S. Mutarotase from Penicillium notatum. I. Purification, assay, and general properties of the enzyme (1960), J. Biol. Chem., 235, 1219-1224.
[Bentley 1960b] Bentley, R.; Bhate, D.S. Mutarotase from Penicillium notatum. II. The mechanism of the mutarotase reaction (1960), J. Biol. Chem., 235, 1225-1232.
[Mulhern 1973] Mulhern, S.A.; Fishman, P.H.; Kusiak, J.W.; Bailey, J.M. Physical characteristics and chemi-osmotic transformations of mutarotases from various species (1973), J. Biol. Chem., 248, 4163-4173.
[Bailey 1975] Bailey, J.M.; Fishman, P.H.; Kusiak, J.W.; Mulhern, S.; Pentchev, P.G. Mutarotase (aldose 1-epimerase) from kidney cortex (1975), Methods Enzymol., 41, 471-484.
[Rygus 1991] Rygus, T.; Hillen, W. Inducible high-level expression of heterologous genes in Bacillus megaterium using the regulatory elements of the xylose-utilization operon (1991), Appl. Microbiol. Biotechnol., 35, 594-599.
[Majumdar 2004] Majumdar, S.; Ghatak, J.; Mukherji, S.; Bhattacharjee, H.; Bhaduri, A. UDPgalactose 4-epimerase from Saccharomyces cerevisiae. A bifunctional enzyme with aldose 1-epimerase activity (2004), Eur. J. Biochem., 271, 753-759.
[Timson 2003] Timson, D.J.; Reece, R.J. Identification and characterisation of human aldose 1-epimerase (2003), FEBS Lett., 543, 21-24.
[Villalobo 2005] Villalobo, E.; Wender, N.; Mirelman, D. Entamoeba histolytica: molecular characterization of an aldose 1-epimerase (mutarotase) (2005), Exp. Parasitol., 110, 298-302.
[Vilfan 2004] Vilfan, T.; Cresnar, B.; Fournier, D.; Stojan, J.; Breskvar, K. Characterisation and expression of a gene encoding a mutarotase from the fungus Rhizopus nigricans (2004), FEMS Microbiol. Lett., 235, 101-108.
[Thoden 2004] Thoden, J.B.; Timson, D.J.; Reece, R.J.; Holden, H.M. Molecular structure of human galactose mutarotase (2004), J. Biol. Chem., 279, 23431-23437.
[Thoden 2005] Thoden, J.B.; Holden, H.M. The molecular architecture of galactose mutarotase/UDP-galactose 4-epimerase from Saccharomyces cerevisiae (2005), J. Biol. Chem., 280, 21900-21907.
[Chittori 2007] Chittori, S.; Simanshu, D.K.; Savithri, H.S.; Murthy, M.R. Structure of the putative mutarotase YeaD from Salmonella typhimurium: structural comparison with galactose mutarotases (2007), Acta Crystallogr. Sect. D, 63, 197-205.
[Scott 2007] Scott, A.; Timson, D.J. Characterization of the Saccharomyces cerevisiae galactose mutarotase/UDP-galactose 4-epimerase protein, Gal10p (2007), FEMS Yeast Res., 7, 366-371.
[Wiedemann 2008] Wiedemann, B.; Boles, E. Codon-optimized bacterial genes improve L-arabinose fermentation in recombinant Saccharomyces cerevisiae (2008), Appl. Environ. Microbiol., 74, 2043-2050.
[Fekete 2008] Fekete, E.; Seiboth, B.; Kubicek, C.P.; Szentirmai, A.; Karaffa, L. Lack of aldose 1-epimerase in Hypocrea jecorina (anamorph Trichoderma reesei): a key to cellulase gene expression on lactose (2008), Proc. Natl. Acad. Sci. USA, 105, 7141-7146.
[Csiszovszki 2011] Csiszovszki, Z.; Krishna, S.; Orosz, L.; Adhya, S.; Semsey, S. Structure and function of the D-galactose network in enterobacteria (2011), mBio, 2, 00053-00011.
[Sheshukova 2017] Sheshukova, E.V.; Komarova, T.V.; Pozdyshev, D.V.; Ershova, N.M.; Shindyapina, A.V.; Tashlitsky, V.N.; Sheval, E.V.; Dorokhov, Y.L. The intergenic interplay between aldose 1-epimerase-like protein and pectin methylesterase in abiotic and biotic stress control (2017), Front. Plant Sci., 8, 1646 .